CTCF
Organism: Homo sapiens

Complexes listed under this subunit:
- CTCF x3 [PDB; PDB:8sst, PDB:5yel, PDB:5yeh, PDB:8ssq, PDB:8ssr, PDB:5yeg, PDB:5t0u, PDB:5yef]